Biotin biosynthesis in Cereibacter sphaeroides (strain ATCC 17023 / DSM 158 / JCM 6121 / CCUG 31486 / LMG 2827 / NBRC 12203 / NCIMB 8253 / ATH 2.4.1.) (Rhodobacter sphaeroides)

Class: Cofactor biosynthesis

Sub-pathway: biotin from 7,8-diaminononanoate
Step 2 of 2: Biotin synthase, gene bioB (RHOS4_05050), UniProt Q3J561, EC 2.8.1.6
  (4R,5S)-dethiobiotin + (sulfur carrier)-SH + 2 reduced [2Fe-2S]-[ferredoxin] + 2 S-adenosyl-L-methionine = (sulfur carrier)-H + biotin + 2 5'-deoxyadenosine + 2 L-methionine + 2 oxidized [2Fe-2S]-[ferredoxin] [RHEA:22060]
  Cofactors: [4Fe-4S] cluster, [2Fe-2S] cluster
  Function: Catalyzes the conversion of dethiobiotin (DTB) to biotin by the insertion of a sulfur atom into dethiobiotin via a radical-based mechanism.
  Evidence for the pathway: by sequence model
